L-asparagine biosynthesis in Lactiplantibacillus plantarum (strain ATCC BAA-793 / NCIMB 8826 / WCFS1) (Lactobacillus plantarum)

Class: Amino-acid biosynthesis

Sub-pathway: L-asparagine from L-aspartate (ammonia route)
Step 1 of 1: Aspartate--ammonia ligase, gene asnA (lp_0957), UniProt Q88Y39, EC 6.3.1.1
  L-aspartate + NH4(+) + ATP = L-asparagine + AMP + diphosphate + H(+) [RHEA:11372]
  Location: Cytoplasm
  Evidence for the pathway: by sequence model
